# MMP1
Organism: Homo sapiens
Modification: cleavage
Protein name: Interstitial collagenase

Substrates and sites (the sources may list a subunit or partner of the modifying enzyme):
CCL2: Ala27 [HPRD; PMID 12149192, 9558113]
CCL7: Gly27 [HPRD; PMID 10947989, 12149192]
COL1A1: Gly776 [SIGNOR; PMID 17318226]
COL1A2: Gly775 [SIGNOR; PMID 17318226]
COL2A1: Gly906 [SIGNOR; PMID 8609233]
COL3A1: Gly774 [SIGNOR; PMID 17318226]
SERPINA3: Ala385 [HPRD; PMID 1311327]